DUSP12 (dual specificity phosphatase 12)
Signalling relations curated in SPIKE. Organism: Homo sapiens.

- Interacts with: PTN (IP) [PMID 16169070, 16713569]; RABAC1 (IP) [PMID 16189514]; CEP126 (Y2H) [PMID 16169070, 17145710]; MBD6 (IP) [PMID 16169070, 16713569]